Sphingolipid metabolism in Pyricularia oryzae (strain 70-15 / ATCC MYA-4617 / FGSC 8958) (Rice blast fungus) (Magnaporthe oryzae)

Class: Lipid metabolism

Member: Ceramide glucosyltransferase, gene MGG_10668, UniProt G4MS28, EC 2.4.1.80
  an N-acylsphing-4-enine + UDP-alpha-D-glucose = a beta-D-glucosyl-(1<->1')-N-acylsphing-4-enine + UDP + H(+) [RHEA:12088] PMID:11443131
  Location: Golgi apparatus membrane; Multi-pass membrane protein
  Evidence for the pathway: curator inference (PMID:11443131)
